SH3BP4 (SH3 domain binding protein 4)
Homo sapiens, PhosphoSitePlus regulatory sites

Protein type: Cell cycle regulation; Vesicle
UniProt: Q9P0V3

Modified sites with a known effect (1):
- S246 phosphorylation: FRSKRSYsLSELSVL | function: molecular association, regulation; intracellular localization | process: cytoskeletal reorganization; signaling pathway regulation; endocytosis, inhibited | protein binding: 14-3-3 beta (induced); EPS15 (disrupted); 14-3-3 epsilon (induced); GIPC1 (disrupted) | note: binding to GPC1 regulates GPC1-NRP1 binding, regulates semaphorin signaling | PMID 33761321
